# Znr regulon

Organism: Mycobacterium flavescens PYR-GCK
Source: RegPrecise 3
Regulator type: Transcription factor
Size: 4 genes in 2 operons
Method: comparative genomics reconstruction; positions are relative to the first gene's start codon

Regulated operons:
- zocA-cyaZ. Site: CATGCGTATTATTGCATG at -1 (score 5.3). Genes: zocA (Mflv_5337): Zinc transporting ATPase (EC 3.6.3.3); cyaZ (Mflv_5336): Adenylate cyclase (EC 4.6.1.1).
- znr-zur. Site: CATGCACGGGCGTGCATG at -11 (score 5.7). Genes: znr (Mflv_2718): Zinc homeostasis transcriptional regulator Znr, ArsR family; zur (Mflv_2717): Zinc homeostasis transcriptional regulator Zur, Fur family.

Biological process: Zinc homeostasis
Effector: Zinc ion, (Zn2+)
Regulator family: ArsR
Regulator locus tag: Mflv_2718
Regulog: Znr - Mycobacteriaceae
